ERBB2 (HGNC:3430)
Organism: Homo sapiens
Type: Gene Ontology causal activity model
Gene products: ERBB2

Activities:
1. activity of ERBB2 [direct assay: PMID 8702723]
   is causally upstream of or within ERBB2-EGFR signaling pathway [direct assay: PMID 8702723]